Relations of Homo sapiens RPL19 in PhosphoSitePlus, through Pathway Commons

RPL19 has its phosphorylation controlled by CHEK1 [PMID 21851590, 25884760].